One carbon pool by folate in Sungouiella intermedia
Subsystem of sintGEM, a genome-scale metabolic model of Sungouiella intermedia. It holds 26 reactions and 17 genes.

1. 5-formethyltetrahydrofolate cyclo-ligase, EC 6.3.3.2
   5-formyltetrahydrofolic acid + ATP => 5,10-methenyl-THF + ADP + phosphate  (cytoplasm)
   Genes: YER183C

2. methenyltetrahydrofolate cyclohydrolase, EC 1.5.1.5, 3.5.4.9, 6.3.4.3
   5,10-methenyl-THF + H2O <=> 10-formyl-THF + H+  (cytoplasm)
   Genes: YBR084W or YBR084W

3. formate-tetrahydrofolate ligase, EC 1.5.1.5, 3.5.4.9, 6.3.4.3
   ATP + formate + THF <=> 10-formyl-THF + ADP + phosphate  (cytoplasm)
   Genes: YBR084W or YBR084W
   Evidence: PMID 10871621, 1916088, 8852837

4. glycinamide ribotide transformylase, EC 2.1.2.2
   10-formyl-THF + 5-phospho-ribosyl-glycineamide => 5'-phosphoribosyl-N-formylglycineamide + H+ + THF  (cytoplasm)
   Genes: YDR408C

5. glycine hydroxymethyltransferase, EC 2.1.2.1
   L-serine + THF <=> 5,10-methylenetetrahydrofolate + H2O + L-glycine  (cytoplasm)
   Genes: YBR263W or YBR263W
   Evidence: PMID 8852837

6. 5,10-methylenetetrahydrofolate reductase (NADPH), EC 1.5.1.20
   5,10-methylenetetrahydrofolate + 2 H+ + NADPH => 5-methyltetrahydrofolate + NADP(+)  (cytoplasm)
   Genes: YGL125W or YPL023C
   Evidence: PMID 21623372

7. methylenetetrahydrofolate dehydrogenase (NADP), EC 1.5.1.5, 3.5.4.9, 6.3.4.3
   5,10-methylenetetrahydrofolate + NADP(+) <=> 5,10-methenyl-THF + NADPH  (cytoplasm)
   Genes: YBR084W or YBR084W

8. methylenetetrahydrofolate dehydrogenase (NAD), EC 1.5.1.15
   5,10-methylenetetrahydrofolate + NAD => 5,10-methenyl-THF + NADH  (cytoplasm)
   Genes: YKR080W

9. thymidylate synthase, EC 2.1.1.45
   5,10-methylenetetrahydrofolate + dUMP => dihydrofolic acid + dTMP  (cytoplasm)
   Genes: YOR074C

10. dihydrofolate reductase, EC 1.5.1.3
   dihydrofolic acid + H+ + NADPH => NADP(+) + THF  (cytoplasm)
   Genes: YOR236W

11. phosphoribosylaminoimidazolecarboxamide formyltransferase, EC 2.1.2.3, 3.5.4.10
   10-formyl-THF + AICAR <=> phosphoribosyl-formamido-carboxamide + THF  (cytoplasm)
   Genes: YMR120C

12. inosine monophosphate cyclohydrolase, EC 2.1.2.3, 3.5.4.10
   phosphoribosyl-formamido-carboxamide <=> H2O + IMP  (cytoplasm)
   Genes: YMR120C

13. dihydrofolate reductase, EC 1.5.1.3
   dihydrofolic acid + H+ + NADPH => NADP(+) + THF  (mitochondrion)
   Genes: YOR236W

14. methylenetetrahydrofolate dehydrogenase (NADP), EC 1.5.1.5, 3.5.4.9, 6.3.4.3
   5,10-methylenetetrahydrofolate + NADP(+) <=> 5,10-methenyl-THF + NADPH  (mitochondrion)
   Genes: YBR084W or YBR084W
   Evidence: PMID 10871621, 1916088, 8852837

15. methenyltetrahydrifikate cyclohydrolase, EC 1.5.1.5, 3.5.4.9, 6.3.4.3
   5,10-methenyl-THF + H2O <=> 10-formyl-THF + H+  (mitochondrion)
   Genes: YBR084W or YBR084W

16. formate-tetrahydrofolate ligase, EC 1.5.1.5, 3.5.4.9, 6.3.4.3
   ATP + formate + THF <=> 10-formyl-THF + ADP + phosphate  (mitochondrion)
   Genes: YBR084W or YBR084W
   Evidence: PMID 10871621, 1916088, 8852837

17. methionyl-tRNA formyltransferase, EC 2.1.2.9
   10-formyl-THF + Met-tRNA(Met) => fMet-tRNA(fMet) + H+ + THF  (mitochondrion)
   Genes: YBL013W

18. glycine cleavage system, EC 1.4.4.2, 1.8.1.4, 2.1.2.10
   L-glycine + NAD + THF => 5,10-methylenetetrahydrofolate + ammonium + CO2 + NADH  (mitochondrion)
   Genes: YAL044C and YDR019C and YFL018C and YMR189W

19. glycine hydroxymethyltransferase, EC 2.1.2.1
   L-serine + THF <=> 5,10-methylenetetrahydrofolate + H2O + L-glycine  (mitochondrion)
   Genes: YBR263W or YBR263W
   Evidence: PMID 22672422, 8852837

20. glycine-cleavage complex (lipoamide), EC 1.4.4.2, 1.8.1.4, 2.1.2.10
   H+ + L-glycine + lipoamide => CO2 + S(8)-aminomethyldihydrolipoamide  (mitochondrion)
   Genes: YAL044C and YDR019C and YFL018C and YMR189W

21. glycine-cleavage system (lipoamide), EC 1.4.4.2, 1.8.1.4, 2.1.2.10
   S(8)-aminomethyldihydrolipoamide + THF => 5,10-methylenetetrahydrofolate + ammonium + dihydrolipoamide  (mitochondrion)
   Genes: YAL044C and YDR019C and YFL018C and YMR189W

22. glycine-cleavage complex (lipoamide), EC 1.2.4.2, 1.4.4.2, 1.8.1.4, 2.1.2.10, 2.3.1.61
   dihydrolipoamide + NAD => H+ + lipoamide + NADH  (mitochondrion)
   Genes: (YAL044C and YDR019C and YFL018C and YMR189W) or (YDR148C and YFL018C and YIL125W)

23. glycine-cleavage complex (lipoylprotein), EC 1.4.4.2, 1.8.1.4, 2.1.2.10
   H+ + L-glycine + lipoylprotein => CO2 + S(8)-aminomethyldihydrolipoylprotein  (mitochondrion)
   Genes: YAL044C and YDR019C and YFL018C and YMR189W

24. glycine-cleavage complex (lipoylprotein), EC 1.4.4.2, 1.8.1.4, 2.1.2.10
   S(8)-aminomethyldihydrolipoylprotein + THF => 5,10-methylenetetrahydrofolate + ammonium + dihydrolipoylprotein  (mitochondrion)
   Genes: YAL044C and YDR019C and YFL018C and YMR189W

25. glycine-cleavage complex (lipoylprotein), EC 1.4.4.2, 1.8.1.4, 2.1.2.10
   dihydrolipoylprotein + NAD => H+ + lipoylprotein + NADH  (mitochondrion)
   Genes: YAL044C and YDR019C and YFL018C and YMR189W

26. tetrahydrofolate aminomethyltransferase, EC 1.4.4.2, 1.8.1.4, 2.1.2.10
   5,10-methenyl-THF + H2O => 5-formyltetrahydrofolic acid + H+  (mitochondrion)
   Genes: YAL044C and YDR019C and YFL018C and YMR189W